Nassar2022 - Microbiome state NER model (BioModels MODEL2202170014)

Microbiome state model is a Named Entity Recognition (NER) model that identifies and annotates the state of microbiome environment or host in texts. This is the final model version used to annotate metagenomics publications in Europe PMC and enrich metagenomics studies in MGnify with state metadata from literature. For more information, please refer to the following blogs: http://blog.europepmc.org/2020/11/europe-pmc-publications-metagenomics-annotations.html https://www.ebi.ac.uk/about/news/service-news/enriched-metadata-fields-mgnify-based-text-mining-associated-publications
Publication: A machine learning framework for discovery and enrichment of metagenomics metadata from open access publications. | Maaly Nassar, Alexander B Rogers, Francesco Talo', Santiago Sanchez, Zunaira Shafique, Robert D Finn, Johanna McEntyre | GigaScience , 8/ 2022 , Volume 11 , pages: giac077 , PubMed ID: 35950838

Format: Other

Annotations: is (1 statement); BioModels Database MODEL2202170014; isDescribedBy (1 statement); PubMed 35950838